PLEKHD1 (Homo sapiens): relations recorded in Comparative Toxicogenomics Database

PLEKHD1 is affected by benzo[a]pyrene [PMID 27901495]; bisphenol A [PMID 31601247]; malathion [PMID 37047231]; sodium arsenite [PMID 34032870].